Participants:
- (5-bromo-1H-pyrrole-2-carbonyl)-[peptidyl-carrier protein]: GENERIC:14548; reactive part O-[S-(5-bromopyrrole-2-carbonyl)pantetheine-4'-phosphoryl]serine residue (CHEBI:140454)
- bromide: CHEBI:15858; formula Br, charge -1; SMILES [Br-]
- FADH2 [FADH2(2−)]: CHEBI:58307; formula C27H33N9O15P2, charge -2; SMILES Cc1cc2c(cc1C)N(C[C@H](O)[C@H](O)[C@H](O)COP(=O)([O-])OP(=O)([O-])OC[C@H]1O[C@@H](n3cnc4c(N)ncnc43)[C@H](O)[C@@H]1O)c1[nH]c(=O)[nH]c(=O)c1N2
- O2 [dioxygen]: CHEBI:15379; formula O2, charge 0; SMILES O=O
- (4,5-dibromo-1H-pyrrole-2-carbonyl)-[peptidyl-carrier protein]: GENERIC:14549; reactive part O-[S-(4,5-dibromopyrrole-2-carbonyl)pantetheine-4'-phosphoryl]serine residue (CHEBI:140455)
- FAD [FAD(3−)]: CHEBI:57692; formula C27H30N9O15P2, charge -3; SMILES Cc1cc2nc3c(=O)[n-]c(=O)nc-3n(C[C@H](O)[C@H](O)[C@H](O)COP(=O)([O-])OP(=O)([O-])OC[C@H]3O[C@@H](n4cnc5c(N)ncnc54)[C@H](O)[C@@H]3O)c2cc1C
- 2 x H2O [water]: CHEBI:15377; formula H2O, charge 0; SMILES O
Reaction SMILES (left to right): *N[C@@H](COP(=O)([O-])OCC(C)(C)[C@@H](O)C(=O)NCCC(=O)NCCSC(=O)C1=CC=C(Br)N1)C(*)=O.[Br-].CC1=CC2=C(C=C1C)N(C[C@H](O)[C@H](O)[C@H](O)COP(=O)([O-])OP(=O)([O-])OC[C@H]1O[C@@H](N3C=NC4=C3N=CN=C4N)[C@H](O)[C@@H]1O)C1=C(N2)C(=O)NC(=O)N1.O=O>>*N[C@@H](COP(=O)([O-])OCC(C)(C)[C@@H](O)C(=O)NCCC(=O)NCCSC(=O)C1=CC(Br)=C(Br)N1)C(*)=O.CC1=CC2=C(C=C1C)N(C[C@H](O)[C@H](O)[C@H](O)COP(=O)([O-])OP(=O)([O-])OC[C@H]1O[C@@H](N3C=NC4=C3N=CN=C4N)[C@H](O)[C@@H]1O)C1=NC(=O)[N-]C(=O)C1=N2.[H]O[H].[H]O[H]
Status: approved, chemically balanced.

Enzymes curated in Swiss-Prot (1 proteins, 1 organisms):
- Pseudoalteromonas luteoviolacea (strain 2ta16): bmp2, 1H-pyrrole-2-carbonyl-[peptidyl-carrier protein] brominase (V4HJ70; physiological direction left-to-right; experimental; PMID:24974229)

Literature: PMID:24974229

These participants make up RHEA:56476: (5-bromo-1H-pyrrole-2-carbonyl)-[peptidyl-carrier protein] + bromide + FADH2 + O2 = (4,5-dibromo-1H-pyrrole-2-carbonyl)-[peptidyl-carrier protein] + FAD + 2 H2O
Cross-references: MetaCyc RXN-19095; KEGG R12028
Comment: RHEA:56476 part of RHEA:56468
